MNXR204737: reaction in the MetaNetX namespace

Reaction: NADH + 4,8-dimethylnonanoyl-CoA + propanoyl-CoA + 5 H(+) + H2O2 = (2S,6R,10R)-Trimethyl-hendecanoyl-CoA + CoA + O2 + NAD(+) + H2O
Mass and charge balanced.
Compounds:
- NADH (MNXM10; chebi:57945), C21H27N7O14P2, charge -2, SMILES NC(=O)C1=CN([C@@H]2O[C@H](COP(=O)([O-])OP(=O)([O-])OC[C@H]3O[C@@H](N4C=NC5=C4N=CN=C5N)[C@H](O)[C@@H]3O)[C@@H](O)[C@H]2O)C=CC1
- 4,8-dimethylnonanoyl-CoA (MNXM1104447; chebi:77061), C32H52N7O17P3S, charge -4, SMILES CC(C)CCCC(C)CCC(=O)SCCNC(=O)CCNC(=O)[C@H](O)C(C)(C)COP(=O)([O-])OP(=O)([O-])OC[C@H]1O[C@@H](N2C=NC3=C2N=CN=C3N)[C@H](O)[C@@H]1OP(=O)([O-])[O-]
- propanoyl-CoA (MNXM1364266; chebi:57392), C24H36N7O17P3S, charge -4, SMILES CCC(=O)SCCNC(=O)CCNC(=O)[C@H](O)C(C)(C)COP(=O)([O-])OP(=O)([O-])OC[C@H]1O[C@@H](N2C=NC3=C2N=CN=C3N)[C@H](O)[C@@H]1OP(=O)([O-])[O-]
- H(+) (MNXM1; mnx:PROTON), H, charge 1, SMILES [H+]
- H2O2 (MNXM732620; chebi:16240), H2O2, charge 0, SMILES [H]OO[H]
- (2S,6R,10R)-Trimethyl-hendecanoyl-CoA (MNXM30997; chebi:180894), C35H62N7O17P3S, charge 0, SMILES CC(C)CCCC(C)CCCC(C)C(=O)SCCNC(=O)CCNC(=O)C(O)C(C)(C)COP(=O)(O)OP(=O)(O)OCC1OC(N2C=NC3=C2N=CN=C3N)C(O)C1OP(=O)(O)O
- CoA (MNXM727276; chebi:57287), C21H32N7O16P3S, charge -4, SMILES CC(C)(COP(=O)([O-])OP(=O)([O-])OC[C@H]1O[C@@H](N2C=NC3=C2N=CN=C3N)[C@H](O)[C@@H]1OP(=O)([O-])[O-])[C@@H](O)C(=O)NCCC(=O)NCCS
- O2 (MNXM735438; chebi:15379), O2, charge 0, SMILES O=O
- NAD(+) (MNXM8; chebi:57540), C21H26N7O14P2, charge -1, SMILES NC(=O)C1=CC=C[N+]([C@@H]2O[C@H](COP(=O)([O-])OP(=O)([O-])OC[C@H]3O[C@@H](N4C=NC5=C4N=CN=C5N)[C@H](O)[C@@H]3O)[C@@H](O)[C@H]2O)=C1
- H2O (WATER; mnx:WATER), H2O, charge 0, SMILES [H]O[H]

The same reaction in each source database:
- VMH FAOXC11BRC9BRx: h + Nicotinamide adenine dinucleotide + Coenzyme A + O2 + Water + 2,6,10-trimethyl undecanoylcoa => Nicotinamide adenine dinucleotide - reduced + Hydrogen peroxide + 4,8 dimethylnonanoyl-CoA + Propanoyl-CoA
